MNXR158596: HMR 2760

Reaction: (R)-carnitine (MNXM1105737) [side 1] + (7Z,10Z,13Z,16Z)-docosatetraenoylcarnitine (MNXM8255) [side 2] = (R)-carnitine (MNXM1105737) [side 2] + (7Z,10Z,13Z,16Z)-docosatetraenoylcarnitine (MNXM8255) [side 1]
Mass and charge balanced. Transport between compartments.
Compounds:
- (R)-carnitine (MNXM1105737; chebi:16347), C7H15NO3, charge 0, SMILES C[N+](C)(C)C[C@H](O)CC(=O)[O-]
- (7Z,10Z,13Z,16Z)-docosatetraenoylcarnitine (MNXM8255; chebi:73122), C29H49NO4, charge 0, SMILES CCCCC/C=C\C/C=C\C/C=C\C/C=C\CCCCCC(=O)OC(CC(=O)[O-])C[N+](C)(C)C

The same reaction in each source database:
- BiGG HMR_2760 (HMR 2760): L-Carnitine [mitochondrion] + Adrenyl carnitine [cytosol] = L-Carnitine [cytosol] + Adrenyl carnitine [mitochondrion]
